Urate degradation in Halalkalicoccus jeotgali (strain DSM 18796 / CECT 7217 / JCM 14584 / KCTC 4019 / B3)

Class: Purine metabolism

Sub-pathway: (S)-allantoin from urate
Step 1 of 3: Uricase, gene HacjB3_16061, UniProt D8JBB7, EC 1.7.3.3
  urate + O2 + H2O = 5-hydroxyisourate + H2O2 [RHEA:21368]
Step 3 of 3: 2-oxo-4-hydroxy-4-carboxy-5-ureidoimidazoline decarboxylase, gene HacjB3_16066, UniProt D8JBB8, EC 4.1.1.97
  5-hydroxy-2-oxo-4-ureido-2,5-dihydro-1H-imidazole-5-carboxylate + H(+) = (S)-allantoin + CO2 [RHEA:26301]
  Function: Catalyzes the stereoselective decarboxylation of 2-oxo-4-hydroxy-4-carboxy-5-ureidoimidazoline (OHCU) to (S)-allantoin.
